BTN3A3
Organism: Homo sapiens
Protein name: Butyrophilin subfamily 3 member A3

Receptors in cell-cell communication lists:
LRRC4B (Leucine-rich repeat-containing protein 4B): listed by Cellinker (via LIANA)